Organism: Aspergillus versicolor

Member: Cytochrome P450 monooxygenase-like protein avaF, gene avaF, UniProt P9WEK7
  Location: Membrane; Single-pass membrane protein
  Function: Cytochrome P450 monooxygenase-like protein; part of the cluster that mediates the biosynthesis of a highly modified cyclo-arginine-tryptophan dipeptide (cRW) (PubMed:36702957). The first step of the pathway is perfornmed by the arginine-containing cyclodipeptide synthase (RCPDS) avaA that acts as the scaffold-generating enzyme and is responsible for formation of the cyclo-Arg-Trp (cRW) diketopiperazine. AvaB then acts as a multifunctional flavoenzyme that is responsible for generating the cyclo-Arg-formylkynurenine DKP, which can be deformylated by avaC. AvaB then further catalyzes an additional N-oxidation followed by cyclization and dehydration. The next step is an N-acetylation of the guanidine group catalyzed by the arginine N-acetyltransferase avaD. The roles of the additional enzymes identified within the ava cluster still have to be determined (PubMed:36702957).
  Evidence for the pathway: experimental (PMID:36702957)

Pathway: Polyketide biosynthesis in Aspergillus versicolor.
